PRSS35 (Homo sapiens): relations recorded in Comparative Toxicogenomics Database
This database curates links between chemicals and genes. Its gene-to-gene pairs are inferred by rule, often only because both genes are linked to the same chemical, so the cited papers may not show a direct effect.

PRSS35 has its expression controlled by NOG [PMID 27188386]; PPARA [PMID 19710929].
PRSS35 is affected by 17beta-estradiol [PMID 22574217]; 2,2',4,4'-Tetrabromodiphenyl ether [PMID 19095052]; CGP 52608 [PMID 28238834]; Delta(9)-tetrahydrocannabinol [PMID 29691375]; N(alpha)-methyl-L-tryptophan [PMID 31054353]; Resveratrol [PMID 23557933]; S-(1,2-dichlorovinyl)-L-cysteine [PMID 35811015]; all-trans-retinoic acid [PMID 21934132]; aristolochic acid A [PMID 33212167]; benzo[a]pyrene [PMID 27901495]; cytarabine [PMID 21198554]; dorsomorphin [PMID 27188386]; lipopolysaccharide [PMID 35811015]; methylmercury chloride [PMID 28001369]; pirinixic acid [PMID 19710929]; propanal [PMID 26079696]; silicon dioxide [PMID 25895662]; sunitinib [PMID 31533062]; temozolomide [PMID 31758290]; trichostatin A [PMID 24935251]; valproic acid [PMID 19101580, 23179753, 24383497, 25979313, 26272509, 27188386 and 1 more]; zoledronic acid [PMID 24714768].
PRSS35 is in a complex with RORA.